MNXR160986: Phospholipase A2 (18:2(9Z,12Z)/18:0) (phosphatidylethanolamine)

Reaction: 1-18:2(9Z,12Z)-2-lysophosphatidylethanolamine + octadecanoate = Phosphatidylethanolamine(18:2(9Z,12Z)/18:0) + H2O
Not balanced or not checked.
Compounds:
- 1-18:2(9Z,12Z)-2-lysophosphatidylethanolamine (MNXM1091656; biggM:1agpe182)
- octadecanoate (MNXM236; chebi:25629), C18H35O2, charge -1, SMILES CCCCCCCCCCCCCCCCCC(=O)[O-]
- Phosphatidylethanolamine(18:2(9Z,12Z)/18:0) (MNXM1093891; biggM:pe182n6180)
- H2O (WATER; mnx:WATER), H2O, charge 0, SMILES [H]O[H]

The same reaction in each source database:
- BiGG PLA2PE_LNA_STC_c (Phospholipase A2 (18:2(9Z,12Z)/18:0) (phosphatidylethanolamine)): H+ + Octadecanoate (n-C18:0) + 1-18:2(9Z,12Z)-2-lysophosphatidylethanolamine = H2O H2O + Phosphatidylethanolamine(18:2(9Z,12Z)/18:0)
